Response to heat enabled by crhr1 Drer
Organism: Danio rerio
Type: Gene Ontology causal activity model
Gene products: crhr1

Activities:
1. activity of crhr1 [PMID 39956313]
   is causally upstream of or within response to heat [PMID 39956313]

2. activity of crhr1 [PMID 39956313]
   is causally upstream of or within swimming behavior [PMID 39956313]

3. activity of crhr1 [PMID 39956313]
   is causally upstream of or within thigmotaxis [PMID 39956313]